Candidate Homo sapiens genes, from OCR of the figure and alias matching: HTR2A, ADRA1B, HTR5A, NOS2, ADCY5, PLN, TRPC6, BAD, PDE2A, ESR1, ADORA1, ADORA3, PLA2G2A, PLA2G1B, AGTR1, MMP9, EDNRA

Caption: . The representative cardiovascular-gastrointestinal disease pathway and therapeutic modules.
Paper: Systems Pharmacology Dissection of the Integrated Treatment for Cardiovascular and Gastrointestinal Disorders by Traditional Chinese Medicine. Wenjuan Zhang, et al. Sci Rep. 2016;6:32400. PMC5011655, F6
Pathway figure: Systems Pharmacology Dissection of the Integrated Treatment for Cardiovascular and Gastrointestinal Disorders by Traditional Chinese Medicine
